A drug

[Properties]
* Formula: C20H19F2N3O5
* Exact mass: 419.1293
* Mol weight: 419.38

[Efficacy]
* Antiviral, HIV integrase inhibitor

[Targets]
* HIV-1 integrase

[Pathways of the targets]
* Viral genome structure (ko03230)
* Viral replication (ko03240)
* Viral life cycle - HIV-1 (ko03250)

[Metabolism]
* Enzyme: UGT1A1; CYP3A4

[Interactions]
* Transporter inhibition: SLC22A2, SLC47A1

[Class]
* Antiviral
* DG03107  Anti-HIV agent
* DG03135  HIV integrase inhibitor
* Metabolizing enzyme substrate
* DG01633  CYP3A/CYP3A4 substrate
* DG02913  CYP3A4 substrate
* DG02924  UGT substrate
* DG03183  UGT1A1 substrate
* Transporter inhibitor
* DG02863  SLC22A2 inhibitor
* DG02864  SLC47A1 inhibitor

Name of this drug: Dolutegravir (USAN)
KEGG drug D10066
Also called: Tivicay (TN)

[Classification]
* Anatomical Therapeutic Chemical (ATC) classification > J ANTIINFECTIVES FOR SYSTEMIC USE > J05 ANTIVIRALS FOR SYSTEMIC USE > J05A DIRECT ACTING ANTIVIRALS > J05AJ Integrase inhibitors > J05AJ03 Dolutegravir
* Drug groups > Antiviral > DG03107  Anti-HIV agent > DG03135  HIV integrase inhibitor > DG00667  Dolutegravir
* Drug groups > Metabolizing enzyme substrate > DG01633  CYP3A/CYP3A4 substrate > DG02913  CYP3A4 substrate > DG00667  Dolutegravir
* Drug groups > Metabolizing enzyme substrate > DG02924  UGT substrate > DG03183  UGT1A1 substrate > DG00667  Dolutegravir
* Drug groups > Transporter inhibitor > DG02863  SLC22A2 inhibitor > DG00667  Dolutegravir
* Drug groups > Transporter inhibitor > DG02864  SLC47A1 inhibitor > DG00667  Dolutegravir
* Antimicrobials > Antivirals > Genome replication inhibitor > HIV integrase inhibitor
* Drug metabolizing enzymes and transporters [br08309.html] > Drug metabolizing enzymes
* Drug metabolizing enzymes and transporters [br08309.html] > Drug transporters

[Comment]
* Treatment of HIV infection
* ATC code: J05AJ03
* Chemical structure group: DG00667
* Product (DG00667): D10113<JP/US>
* Product (mixture): D10600<JP/US> D11522<JP/US>

[Cross-references]
* CAS: 1051375-16-6
* PubChem: 135626786
* PDB-CCD: DLU[PDBj]
* LigandBox: D10066
